Compound: Dolichyl D-xylosyl phosphate
KEGG compound C01191

Properties
* Formula: C25H45O8P(C5H8)n

Reactions
* UDP-D-xylose + Dolichyl phosphate <=> UDP + Dolichyl D-xylosyl phosphate (R01472, EC 2.4.2.32)
* Dolichyl D-xylosyl phosphate + [Protein]-L-serine <=> Dolichyl phosphate + D-Xylosylprotein (R03356, EC 2.4.2.33)

Classification
* Lipids > PR  Prenol lipids > PR03 Polyprenols > PR0308 Dolichol monophosphates

Cross-references
* PubChem: 4417
* ChEBI: 17298
* LIPIDMAPS: LMPR03080011
